Pathway figure: Multi-step T-cell extravasation across the BBB during heath and neuroinflammation
Paper: Immune cell trafficking across the blood-brain barrier in the absence and presence of neuroinflammation. Luca Marchetti, et al. Vasc Biol. 2020;2(1):H1-H18. PMC7439848, Figure 2

Caption: Multi-step T-cell extravasation across the BBB during heath and neuroinflammation. T-cell extravasation across subarachnoid venules during immune surveillance (A) or across BBB postcapillary venules during inflammation (B) is depicted. Leptomeningeal endothelial cells store P-selectin in Weibel-Palade bodies, however, in the absence of inflammation α4β1-mediated capture is the most observed first interaction. After GPCR-mediated shear-Figure 2 Continuedresistant arrest, T cells crawl against the direction of the flow and cross the BBB endothelium preferentially via the paracellular pathway. Pial cells are reported to partially cover the venular wall in the SAS (highlighted by the question mark), but do not seem to establish a barrier for T cell extravasation. In the absence of CNS antigens presented by subarachnoid macrophages and dendric cells on MHC-II molecules, T cells will not cross the glia limitans and may rather be flushed away with the CSF. During inflammation, leptomeningeal but also parenchymal BBB endothelial cells (B) allow for activated T-cell rolling, mediated by P-selectin which is de novo expressed as it is not stored in Weibel-Palade bodies. Inflammatory chemokines produced by astrocytes are transported from the abluminal to the luminal side of the BBB by ACKR1. After their GPCR-dependent arrest, T cells crawl on endothelial ICAM-1 and ICAM-2 against the direction of the flow with increased levels of endothelial ICAM-1 leading to increased transcellular T cell diapedesis. Once T cells have crossed the BBB endothelium (1), CNS-antigen-specific T cells may recognize their cognate antigens on perivascular APCs (2) and become reactivated behind the BBB. Matrix metalloproteinases produced by infiltrating and perivascular-activated myeloid cells as well as astrocytes cleave the astrocytic endfeet from the parenchymal basement membrane, allowing for T-cell passage, a process guided by proinflammatory chemokines produced by astrocytes. Once in the CNS parenchyma, T cells induce CNS damage and manifestation of clinical disease symptoms (3). Drawings of the individual cell types were adapted from Servier Medical Art (http://smart.servier.com/), licensed under a Creative Common Attribution 3.0 Generic License.
